Complex: Fbxo45-MYCBP2-SKP1 complex
Organism: Mammalia
Source: CORUM 5.0

Subunits:
- Fbxo45
- MYCBP2
- SKP1